Phosphatidylcholine:ceramide cholinephosphotransferase 3 (gene SLS3, UniProt Q38E55, HMDBP12089); also called Ethanolamine-phosphorylceramide synthase, Sphingolipid synthase, Sphingomyelin synthase, EPC synthase, SM synthase

Organism: Trypanosoma brucei brucei TREU927
EC: 2.7.8.27
Specific function: Bidirectional lipid cholinephosphotransferase capable of converting phosphatidylcholine (PC) and ceramide to sphingomyelin (SM) and diacylglycerol (DAG) and vice versa. Direction is dependent on the relative concentrations of DAG and ceramide as phosphocholine acceptors. Directly and specifically recognizes the choline head group on the substrate. Also requires two fatty chains on the choline-P donor molecule in order to be recognized efficiently as a substrate. Does not function strictly as a SM synthase. Essential for viability of the pathogenic bloodstream stage of this human protozoan parasite and, consequently, can be considered as potential drug target (By similarity).
Domains: PAP2_C (PF14360)

Associated metabolites
Diacylglycerol

Pathways
sphingolipid metabolism

Gene Ontology
Biological process: sphingomyelin biosynthetic process; ceramide biosynthetic process
Cellular component: ciliary pocket; integral to Golgi membrane; membrane; endosome; integral to endoplasmic reticulum membrane; integral to plasma membrane
Molecular function: sphingomyelin synthase activity; ceramide cholinephosphotransferase activity; kinase activity; ethanolaminephosphotransferase activity

References
PMID 16020726